LPS lipid A biosynthesis in Burkholderia vietnamiensis (strain G4 / LMG 22486) (Burkholderia cepacia (strain R1808))

Class: Bacterial outer membrane biogenesis

Member: Bifunctional protein GlmU, gene glmU (Bcep1808_3069), UniProt A4JIF7, EC 2.7.7.23, 2.3.1.157
  alpha-D-glucosamine 1-phosphate + acetyl-CoA = N-acetyl-alpha-D-glucosamine 1-phosphate + CoA + H(+) [RHEA:13725]
  N-acetyl-alpha-D-glucosamine 1-phosphate + UTP + H(+) = UDP-N-acetyl-alpha-D-glucosamine + diphosphate [RHEA:13509]
  Cofactors: Mg(2+)
  Location: Cytoplasm
  Evidence for the pathway: by sequence model
Member: Lipid-A-disaccharide synthase, gene lpxB (Bcep1808_1912), UniProt A4JF62, EC 2.4.1.182
  a lipid X + a UDP-2-N,3-O-bis[(3R)-3-hydroxyacyl]-alpha-D-glucosamine = a lipid A disaccharide + UDP + H(+) [RHEA:67828]
  Function: Condensation of UDP-2,3-diacylglucosamine and 2,3-diacylglucosamine-1-phosphate to form lipid A disaccharide, a precursor of lipid A, a phosphorylated glycolipid that anchors the lipopolysaccharide to the outer membrane of the cell.
  Evidence for the pathway: by sequence model
Member: UDP-3-O-acylglucosamine N-acyltransferase, gene lpxD (Bcep1808_1915), UniProt A4JF65, EC 2.3.1.191
  a UDP-3-O-[(3R)-3-hydroxyacyl]-alpha-D-glucosamine + a (3R)-hydroxyacyl-[ACP] = a UDP-2-N,3-O-bis[(3R)-3-hydroxyacyl]-alpha-D-glucosamine + holo-[ACP] + H(+) [RHEA:53836]
  Evidence for the pathway: by sequence model
